Pathway figure: Diagram showing the KDM5A–ZMYND8–NuRD pathway during DNA damage
Paper: Regulation of ZMYND8 to Treat Cancer. Yun Chen, et al. Molecules. 2021 Feb;26(4):1083. PMC7923094, F2
Automatic matches of the figure's words to Homo sapiens gene names (unchecked): KAT5, ZMYND8, KDM5A

Caption: Diagram showing the KDM5A–ZMYND8–NuRD pathway during DNA damage. Upon DNA damage, the hisTable 5. A. ZMYND8 interacts with the NuRD complex and recognizes the TIP60-dependent acetylation. Then ZMYND8–NuRD complex binds to the DNA damaged site, inhibits transcription, and promotes DNA repair. TIP60: Histone acetyltransferase Tat-interactive protein-60KDa; NuRD: Nucleosome remodeling and deacetylase; KDM5A: Lysine demethylase 5A; H4K16ac: Acetyl lysine 16 of H4; H3K4me3: Tri-methyl lysine 4 of H3.
